Metabolic pathway in individuals unaffected by PKU: Normal function of PAH and BH4 resulting in normal conversion of Phe to Tyr.BH4 —tetrahydrobiopterin, PAH—phenylalanine hydroxylase, Phe—phenylalanine, PKU—phenylketonuria, Tyr—tyrosine
Caring for children with phenylketonuria. Linda Casey. Can Fam Physician. 2013 Aug;59(8):837-840. PMC3743692, F1

Candidate Homo sapiens genes, from OCR of the figure and alias matching: PAH, TYR
